ZNF263 (zinc finger protein 263)
Signalling relations curated in SPIKE. Organism: Homo sapiens.

- Interacts with: SCAND1 (IP) [PMID 16189514]; NME7 (IP) [PMID 16189514]; EFEMP2 (IP) [PMID 16189514, 16713569]; PLEKHF2 (IP) [PMID 16189514]; SPG21 (IP) [PMID 16189514]; SNX9 (Y2H) [PMID 16189514]; SUFU (IP) [PMID 16189514]; DVL2 (IP) [PMID 16189514, 16713569]; ZNF446 (Y2H) [PMID 17145710]; TRIM41 (IP) [PMID 16189514]